Relations of Homo sapiens CAMK2A in PhosphoSitePlus, through Pathway Commons

CAMK2A changes the state of AKAP5 [PMID 18311135, 21712546, 29196604]; DLG4 [PMID 18311135, 25393018, 28692247]; GRIA1 [PMID 8385275, 9153188, 9197267, 9405465, 15664178, 18311135 and 3 more]; TCAP [PMID 1309948, 2457808, 2844759, 5961668, 6218823, 8107964 and 56 more]; VIM [PMID 1309948, 2457808, 2844759, 5961668, 6218823, 8107964 and 78 more].
CAMK2A controls phosphorylation of AKAP5 [PMID 21712546, 29196604]; ALOX5 [PMID 10779545, 11844797, 12205041, 12670876, 16165096, 18978352 and 3 more]; BECN1 [PMID 19369195, 20736484, 23878393, 24685158, 25693418, 26118643 and 12 more]; CACNA1H [PMID 16917542, 38001892]; CARD11 [PMID 16809782]; CD44 [PMID 1281449, 9580567, 11463356, 12032545, 16785995, 17081983 and 41 more]; CDKN1B [PMID 10831586, 11726503, 11889117, 12042314, 12093740, 12119282 and 47 more]; CHAT [PMID 12486117]; CLCN3 [PMID 14754994, 23165767]; CREB3L3 [PMID 36649378]; CTNNB1 [PMID 16476742, 17287208, 17855441, 18220336, 18578522, 19276368 and 65 more]; CYLD [PMID 15870263, 19276368, 21712546, 22424773, 22496350, 22617229 and 12 more]; DAGLA [PMID 23502535]; DLG4 [PMID 25393018, 28692247]; DLGAP1 [PMID 23143515]; ESPL1 [PMID 11747808, 12771378, 21712546, 21857030, 22067460, 22424773 and 6 more]; ETS1 [PMID 12475968, 19690332, 20435626, 20736484, 21712546, 21983960 and 12 more]; ETS2 [PMID 19182667, 20736484, 21712546, 23749302, 25117710, 25159151 and 1 more]; FBXO43 [PMID 16407128]; FLNA [PMID 11290523, 21712546, 27281782]; GFPT1 [PMID 16964243, 17941647, 18318008, 18491316, 18578522, 18669648 and 46 more]; GLO1 [PMID 19199007, 32966793, 33459186]; GRIA1 [PMID 8385275, 9153188, 9197267, 9405465, 15664178, 20670832 and 2 more]; GRIN2A [PMID 32877683, 34233182]; GRIN2B [PMID 11306676, 19086921, 19453375, 20353941, 21423658, 21768120 and 7 more].
CAMK2A controls phosphorylation of HDAC5 [PMID 11081517, 15728188, 16584705, 16980613, 18184930, 18332134 and 31 more]; HRH1 [PMID 10101032, 15107581, 15328002]; HSF1 [PMID 7623826, 7760831, 8622685, 11447121, 15760475, 22496356 and 10 more]; ID1 [PMID 22617229, 29079782]; IL6ST [PMID 10811661, 15786731, 21983960, 22306348, 27251275]; ITGB1 [PMID 14502569, 14660602, 15949469, 16405888, 19115199, 21983960 and 6 more]; ITGB1BP1 [PMID 9813144, 21983960]; ITPKA [PMID 9155020]; KCND1 [PMID 34234278]; KCNJ11 [PMID 23223335, 24101510]; KCNQ2 [PMID 27621207]; KIF3A [PMID 18669648, 20068231, 21712546, 22424773, 22617229, 23186163 and 7 more]; MAPT [PMID 7706316, 8858002, 8999860, 9108484, 9614189, 9735171 and 75 more]; NCOR2 [PMID 20068231, 21712546, 22888005, 25850435]; NOX5 [PMID 17164239, 21297032, 21642394, 24505490, 24992705]; NR1I2 [PMID 22829544, 25074870]; OPRM1 [PMID 10908300]; PLCB3 [PMID 11325525, 15302935, 16126727, 18669648, 19651622, 20068231 and 20 more]; PLN [PMID 11854448, 15528241, 15728587, 16674116, 16690701, 17627985 and 13 more]; PPP1R14A [PMID 12604330, 21406692, 21983960, 22496350, 22617229, 23911959 and 1 more]; PPP2R2B [PMID 22583914]; PTTG1 [PMID 21712546, 21983960, 23186163, 23749302, 24719451, 24781523 and 2 more]; RCHY1 [PMID 17568776]; RETREG1 [PMID 23749302, 24719451, 27251275, 31930741, 37043189]; RRAD [PMID 9677319].
CAMK2A controls phosphorylation of RYR2 [PMID 10830164, 14514795, 14532276, 14715536, 16483256, 16709901 and 13 more]; SCN5A [PMID 12242273, 19666841, 21712546, 22101522, 22424773, 22514276 and 9 more]; SCN8A [PMID 32611770, 35805192]; SLC1A3 [PMID 27889915]; SLC6A4 [PMID 24450286]; SLN [PMID 19631655, 23455424, 27378083, 32668157]; SMAD2 [PMID 11027280, 11879191]; SNCA [PMID 10617630, 10852916, 11813001, 12505616, 14579119, 14645218 and 84 more]; SPR [PMID 11825621, 27251275]; SPTBN4 [PMID 24719451, 34153319]; SRF [PMID 1547771, 8413226, 10318869, 11859076, 12660819, 12684542 and 7 more]; STMN1 [PMID 7775478, 7925472, 8125092, 8245003, 9271428, 9686569 and 84 more]; TCAP [PMID 18452278, 19764811, 22673903, 24280220, 27251275, 32937135]; TH [PMID 1680128, 7901013, 9553069, 9920892, 11359875, 12421349 and 16 more]; VIM [PMID 9794428, 16140754, 16674116, 18056432, 18653473, 18669648 and 22 more].
CAMK2A has its phosphorylation controlled by CAMK1 [PMID 9677407, 18510355, 26163515, 38180986]; CAMK4 [PMID 9677407, 18510355, 26163515, 38180986].